LPS lipid A biosynthesis in Actinobacillus pleuropneumoniae serotype 5b (strain L20)

Class: Bacterial outer membrane biogenesis

Member: Bifunctional protein GlmU, gene glmU (APL_0588), UniProt A3MZV4, EC 2.7.7.23, 2.3.1.157
  alpha-D-glucosamine 1-phosphate + acetyl-CoA = N-acetyl-alpha-D-glucosamine 1-phosphate + CoA + H(+) [RHEA:13725]
  N-acetyl-alpha-D-glucosamine 1-phosphate + UTP + H(+) = UDP-N-acetyl-alpha-D-glucosamine + diphosphate [RHEA:13509]
  Cofactors: Mg(2+)
  Location: Cytoplasm
  Evidence for the pathway: by sequence model
Member: Lipid-A-disaccharide synthase, gene lpxB (APL_0007), UniProt A3MY79, EC 2.4.1.182
  a lipid X + a UDP-2-N,3-O-bis[(3R)-3-hydroxyacyl]-alpha-D-glucosamine = a lipid A disaccharide + UDP + H(+) [RHEA:67828]
  Function: Condensation of UDP-2,3-diacylglucosamine and 2,3-diacylglucosamine-1-phosphate to form lipid A disaccharide, a precursor of lipid A, a phosphorylated glycolipid that anchors the lipopolysaccharide to the outer membrane of the cell.
  Evidence for the pathway: by sequence model
